MNXR159690: Transport by ABCa11 into Extracellular Space

Reaction: (6R)-5,10-methylene-5,6,7,8-tetrahydrofolate (MNXM1102150) [side 1] + H(+) (MNXM1) [side 2] + ADP (MNXM40333) [side 2] + phosphate (MNXM9) [side 2] = (6R)-5,10-methylene-5,6,7,8-tetrahydrofolate (MNXM1102150) [side 2] + ATP (MNXM3) [side 2] + H2O (WATER) [side 2]
Mass and charge balanced. Transport between compartments.

The same reaction in each source database:
- BiGG MLTHFte1 (Transport by ABCa11 into Extracellular Space): ADP C10H12N5O10P2 [cytosol] + H+ [cytosol] + Phosphate [cytosol] + 5,10-Methylenetetrahydrofolate [extracellular] = ATP C10H12N5O13P3 [cytosol] + H2O H2O [cytosol] + 5,10-Methylenetetrahydrofolate [cytosol]
- VMH MLTHFte1: Water [cytosol] + ATP [cytosol] + 5,10-Methylenetetrahydrofolate [cytosol] => h [cytosol] + ADP [cytosol] + hydrogenphosphate [cytosol] + 5,10-Methylenetetrahydrofolate [extracellular]
